Anti-tumourigenic JNK signalling
Two-Faced: Roles of JNK Signalling During Tumourigenesis in the Drosophila Model. John E. La Marca, et al. Front Cell Dev Biol. 2020;8:42. PMC7012784, F2

Anti-tumourigenic JNK signalling. JNK signalling has several different anti-tumourigenic roles, which are best understood in the context of scrib–/– clone elimination from epithelial tissues. During cell competition, scrib–/– cell elimination depends on JNK signalling (rightmost image) – the pathway is activated by both autocrine and paracrine Egr and promotes apoptosis via Hid and Rpr, as well as SWH signalling-mediated Yki downregulation. JNK signalling is also activated by Rho1 signalling through Wnd, and partly depends on an unknown “competition signal” from the wildtype neighbours, which itself depends on Yki and Jak-STAT signalling. Jak-STAT signalling is activated in wildtype neighbour cells by JNK-mediated Upd family ligand expression in the scrib–/– cells, and contributes to their compensatory proliferation. Autocrine JNK signalling also promotes scrib–/– cell extrusion from the epithelial layer (lower image) – upregulation of the Slit-Robo2-Ena pathway downregulates Shg (E-cadherin) and promotes detachment from the tissue, while also upregulating JNK via an F-actin-mediated feedback loop. The wildtype neighbour cells are also capable of actively eliminating the scrib–/– cells (leftmost image) – JNK signalling activated by Egr promotes engulfment behaviours by the wildtype cells, activated via Pvr, Ced-12, and Mbc. However, if scrib–/– cells can evade competition, JNK signalling and SWH signalling (if they occur) are not capable of downregulating Yki activity to a sufficient degree that the cells can be eliminated (central image) – instead, Yki promotes cell survival and overproliferation by upregulating targets such as CycE and Diap1. Gene and protein name abbreviations used in the diagram are as follows: Eiger (Egr), Grindelwald (Grnd), Wengen (Wgn), PDGF- and VEGF-receptor related (Pvr), Myoblast city (Mbc), Yorkie (Yki), Cyclin E (CycE), Death-associated inhibitor of apoptosis 1 (Diap1), Wallenda (Wnd), reaper (rpr), head involution defective (hid), unpaired 1 (upd1), unpaired 2 (upd2), unpaired 3 (upd3), roundabout 2 (robo2), enabled (ena), Shotgun (Shg).

Text mining of the figure suggests these Homo sapiens genes: SCRIB, PVR, ROBO2
